6-gingerol analog biosynthesis (engineered) (MetaCyc pathway; reactions matched in BKMS-react)

- 4-coumarate-CoA ligase (EC 6.2.1.12) [Arabidopsis thaliana 4CL1, 4CL2, 4CL3, 4CL4, 4CLL1, 4CLL2, 4CLL3, 4CLL6, 4CLL8]; medium-chain acyl-CoA ligase (EC 6.2.1.2) [Homo sapiens ACSM2A, ACSM2B, ACSF2, ACSL3, ACSL6, ACSM1, ACSM3, ACSM4, ACSM5, ACSM6; Mus musculus Acsf2, Acsl3, Acsl6, Acsm1, Acsm2, Acsm3, Acsm4, Acsm5; Arabidopsis thaliana AAE11, AAE7]; phenylacetate-CoA ligase (EC 6.2.1.30) [Escherichia coli K-12 paaK]: ATP + 4-coumarate + CoA = AMP + diphosphate + 4-coumaroyl-CoA
   note: natural substrates
   ids: KEGG R01616; MetaCyc 4-COUMARATE--COA-LIGASE-RXN; SABIO-RK 1761; BRENDA BR63
- acetate-CoA ligase (EC 6.2.1.1) [Homo sapiens ACSS1, ACSS2, ACSS3, DIP2A; Mus musculus Acss1, Acss2, Acss3, Dip2a; Saccharomyces cerevisiae S288C ACS1, ACS2; Escherichia coli K-12 acs; Arabidopsis thaliana ACS, AAE7; Bacillus subtilis subsp. subtilis str. 168 acsA]; biotin-CoA ligase (EC 6.2.1.11); 4-coumarate-CoA ligase (EC 6.2.1.12) [Arabidopsis thaliana 4CL1, 4CL2, 4CL3, 4CL4, 4CLL1, 4CLL2, 4CLL3, 4CLL6, 4CLL8]; 6-carboxyhexanoate-CoA ligase (EC 6.2.1.14) [Bacillus subtilis subsp. subtilis str. 168 bioW]; medium-chain acyl-CoA ligase (EC 6.2.1.2) [Homo sapiens ACSM2A, ACSM2B, ACSF2, ACSL3, ACSL6, ACSM1, ACSM3, ACSM4, ACSM5, ACSM6; Mus musculus Acsf2, Acsl3, Acsl6, Acsm1, Acsm2, Acsm3, Acsm4, Acsm5; Arabidopsis thaliana AAE11, AAE7]; long-chain-fatty-acid-CoA ligase (EC 6.2.1.3) [Homo sapiens ACSBG1, ACSBG2, ACSL1, ACSL3, ACSL4, ACSL5, ACSL6, SLC27A1, SLC27A2, SLC27A3, SLC27A4, SLC27A5; Mus musculus Acsbg1, Acsbg2, Acsl1, Acsl3, Acsl4, Acsl5, Acsl6, Slc27a1, Slc27a2, Slc27a3, Slc27a4, Slc27a5; Saccharomyces cerevisiae S288C FAA1, FAA2, FAA3, FAA4; Escherichia coli K-12 fadD; Arabidopsis thaliana LACS1, LACS2, LACS3, LACS4, LACS5, LACS6, LACS7, LACS8, LACS9; Bacillus subtilis subsp. subtilis str. 168 lcfA, lcfB]; phenylacetate-CoA ligase (EC 6.2.1.30) [Escherichia coli K-12 paaK]; marinolic acid-CoA ligase (EC 6.2.1.60): ATP + n-caprylate + CoA = AMP + diphosphate + n-capryloyl-CoA
   note: natural substrates
   ids: MetaCyc R223-RXN; SABIO-RK 8090; BRENDA BS158
- acyl-CoA oxidase (EC 1.3.3.6) [Homo sapiens ACOX1, ACOX2, ACOX3; Mus musculus Acox1, Acox2, Acox3; Saccharomyces cerevisiae S288C POX1; Arabidopsis thaliana ACX1.2, ACX3.2, ACX1, ACX2, ACX3, ACX4, At3g06690]: octanoyl-CoA + O2 = trans-2-octenoyl-CoA + H2O2
   note: natural substrates
   ids: MetaCyc RXN-12669; SABIO-RK 6535; BRENDA BS258724
- enoyl-CoA hydratase 2 (EC 4.2.1.119) [Homo sapiens HSD17B4; Mus musculus Hsd17b4; Saccharomyces cerevisiae S288C FOX2; Arabidopsis thaliana ECH2]: (R)-3-hydroxyoctanoyl-CoA = octenoyl-CoA + H2O
   note: natural substrates
   ids: MetaCyc RXN-14276; SABIO-RK 13239; BRENDA BS403103
- no enzyme assigned;  (EC 1.1.1.M19): (R)-3-hydroxyoctanoyl-CoA + NAD+ = 3-oxooctanoyl-CoA + NADH + H+
   note: natural substrates
   ids: MetaCyc RXN-14275; SABIO-RK 14400
-  (EC 2.3.1); bisdemethoxycurcumin synthase (EC 2.3.1.211): (E)-4-coumaroyl-CoA + 3-oxooctanoyl-CoA + H2O = 1-(4-hydroxyphenyl)-1-decene-3,5-dione + coenzyme A + CO2
   note: natural substrates
   ids: MetaCyc RXN-12668; BRENDA BS422576
Gene names in square brackets are Swiss-Prot proteins with that EC number.